Pathway figure: Comprehensive picture showing gene expression changes and crosstalk of pathways associated with Igf1 and Pacap rescue of apoptotic CGNs
Paper: Igf1 and Pacap rescue cerebellar granule neurons from apoptosis via a common transcriptional program. B Maino, et al. Cell Death Discov. 2015;1:15029. PMC4773033, Figure 2
Candidate Homo sapiens genes, from OCR of the figure and alias matching: IGF1, WNT5B, SHH, PDGFB, FGF21, WNT4, ITGB1, NGF, FGFR1, PTCH1, FYN, SUFU, IRS1, SLC38A2, CAT, GRB2, CACNA1S, CX3CL1, CACNA1D, ITK, HRAS, HSPA2, CXCR4, RAP1A, HSPA1A, SHMT2, CXCR3, CERS2, HSPA1B, PSME3, DUSP5, IDH2, GSTA3, AGXT, GSTM2, CORO1A, PSPH, SRF, PIPOX, ADORA1, GRIN3B, GALR2

Caption: A comprehensive picture showing gene expression changes and crosstalk of pathways associated with Igf1 and Pacap rescue of apoptotic CGNs. This figure, designed using the MetaCore software (Thomson Reuters, New York, NY, USA), illustrates the gene expression profiles and the 14 signaling pathways that are involved in Igf1 and Pacap neuroprotection of apoptotic CGNs. Each encoded protein is labeled with two thermometers that indicate gene expression changes under the following experimental conditions: K5+Igf1 (first thermometer) and K5+Pacap (second thermometer). More specifically, downward thermometers have a blue color and reflect downregulated expression, whereas upward thermometers have a red color and reflect upregulated expression. Further explanation of symbols used in the pathway map are listed in
